methyl-coenzyme M reductase subunit D
KEGG ortholog K03422
Symbol: mcrD

Pathways
Methane metabolism (map00680)
Metabolic pathways (map01100)
Microbial metabolism in diverse environments (map01120)

References
Ermler U et al. Crystal structure of methyl-coenzyme M reductase: the key enzyme of biological methane formation. Science 278:1457-62 (1997) PMID:9367957
Pihl TD et al. Growth phase-dependent transcription of the genes that encode the two methyl coenzyme M reductase isoenzymes and N5-methyltetrahydromethanopterin:coenzyme M methyltransferase in Methanobacterium thermoautotrophicum delta H. J Bacteriol 176:6384-91 (1994) PMID:7929010
